Pathway: peptidoglycan biosynthesis
Organism: Escherichia coli O139:H28 (strain E24377A / ETEC)

Class: Cell wall biogenesis

Member: Phospho-N-acetylmuramoyl-pentapeptide-transferase, gene mraY (EcE24377A_0089), UniProt A7ZHH8, EC 2.7.8.13
  UDP-N-acetyl-alpha-D-muramoyl-L-alanyl-gamma-D-glutamyl-meso-2,6-diaminopimeloyl-D-alanyl-D-alanine + di-trans,octa-cis-undecaprenyl phosphate = di-trans,octa-cis-undecaprenyl diphospho-N-acetyl-alpha-D-muramoyl-L-alanyl-D-glutamyl-meso-2,6-diaminopimeloyl-D-alanyl-D-alanine + UMP [RHEA:28386]
  Cofactors: Mg(2+)
  Location: Cell inner membrane; Multi-pass membrane protein
  Function: Catalyzes the initial step of the lipid cycle reactions in the biosynthesis of the cell wall peptidoglycan: transfers peptidoglycan precursor phospho-MurNAc-pentapeptide from UDP-MurNAc-pentapeptide onto the lipid carrier undecaprenyl phosphate, yielding undecaprenyl-pyrophosphoryl-MurNAc-pentapeptide, known as lipid I.
  Evidence for the pathway: by sequence model
Member: Biosynthetic peptidoglycan transglycosylase, gene mtgA (EcE24377A_3695), UniProt A7ZSA7, EC 2.4.99.28
  [GlcNAc-(1->4)-Mur2Ac(oyl-L-Ala-gamma-D-Glu-L-Lys-D-Ala-D-Ala)](n)-di-trans,octa-cis-undecaprenyl diphosphate + beta-D-GlcNAc-(1->4)-Mur2Ac(oyl-L-Ala-gamma-D-Glu-L-Lys-D-Ala-D-Ala)-di-trans,octa-cis-undecaprenyl diphosphate = [GlcNAc-(1->4)-Mur2Ac(oyl-L-Ala-gamma-D-Glu-L-Lys-D-Ala-D-Ala)](n+1)-di-trans,octa-cis-undecaprenyl diphosphate + di-trans,octa-cis-undecaprenyl diphosphate + H(+) [RHEA:23708]
  Location: Cell inner membrane; Single-pass membrane protein
  Evidence for the pathway: by sequence model
Member: UDP-N-acetylglucosamine 1-carboxyvinyltransferase, gene murA (EcE24377A_3675), UniProt A7ZS86, EC 2.5.1.7
  phosphoenolpyruvate + UDP-N-acetyl-alpha-D-glucosamine = UDP-N-acetyl-3-O-(1-carboxyvinyl)-alpha-D-glucosamine + phosphate [RHEA:18681]
  Location: Cytoplasm
  Function: Cell wall formation. Adds enolpyruvyl to UDP-N-acetylglucosamine.
  Evidence for the pathway: by sequence model
Member: UDP-N-acetylmuramate--L-alanine ligase, gene murC (EcE24377A_0093), UniProt A7ZHI2, EC 6.3.2.8
  UDP-N-acetyl-alpha-D-muramate + L-alanine + ATP = UDP-N-acetyl-alpha-D-muramoyl-L-alanine + ADP + phosphate + H(+) [RHEA:23372]
  Location: Cytoplasm
  Evidence for the pathway: by sequence model
Member: UDP-N-acetylglucosamine--N-acetylmuramyl-(pentapeptide) pyrophosphoryl-undecaprenol N-acetylglucosamine transferase, gene murG (EcE24377A_0092), UniProt A7ZHI1, EC 2.4.1.227
  di-trans,octa-cis-undecaprenyl diphospho-N-acetyl-alpha-D-muramoyl-L-alanyl-D-glutamyl-meso-2,6-diaminopimeloyl-D-alanyl-D-alanine + UDP-N-acetyl-alpha-D-glucosamine = di-trans,octa-cis-undecaprenyl diphospho-[N-acetyl-alpha-D-glucosaminyl-(1->4)]-N-acetyl-alpha-D-muramoyl-L-alanyl-D-glutamyl-meso-2,6-diaminopimeloyl-D-alanyl-D-alanine + UDP + H(+) [RHEA:31227]
  Location: Cell inner membrane; Peripheral membrane protein; Cytoplasmic side
  Evidence for the pathway: by sequence model
Member: Glutamate racemase, gene murI (EcE24377A_4508), UniProt A7ZUI7, EC 5.1.1.3
  L-glutamate = D-glutamate [RHEA:12813]
  Evidence for the pathway: by sequence model
